PAG1 (phosphoprotein membrane anchor with glycosphingolipid microdomains 1)
Homo sapiens, CollecTRI2

Regulator class: other regulator or complex
Content: signed links from curated resources and from text mining of abstracts (ExTRI2); counts in brackets are statements of an increase or a decrease

Activated targets (1):
- ALB (albumin): TFactS; PMID 15598887
